Reactive Oxygen Species (part 1 of 6)
Rattus norvegicus, Comparative Toxicogenomics Database, MeSH D017382

Reactive Oxygen Species results in increased expression of:
- Hmox1, Sod2 (PMID 10942521)
- Abcc2 (PMID 11264000)
- Ucp2 (PMID 10860543)

Reactive Oxygen Species results in increased expression of mRNA:
- Msra, Ogg1 (PMID 29085557)
- Hbegf (PMID 7635938)
- Hgf (PMID 15672869)

Reactive Oxygen Species results in decreased activity of protein:
- Alox5 (PMID 12388339)
- Gsr (PMID 29085557)

Reactive Oxygen Species results in decreased glycosylation of protein:
- Dag1 (PMID 16672922)

Reactive Oxygen Species results in increased activity of protein:
- Mgst1 (PMID 16386761)

Reactive Oxygen Species results in decreased expression of mRNA:
- Nfe2l2 (PMID 29085557)

Reactive Oxygen Species affects the phosphorylation of protein:
- Shc1 (PMID 19168439)

Interactions in context:
- [2-Acetylaminofluorene results in increased abundance of Reactive Oxygen Species] which results in increased expression of ABCB1B mRNA (PMID 11020383)
- [Vitamin A results in increased abundance of Reactive Oxygen Species] which results in increased expression of AGER protein (PMID 18396385)
- Reactive Oxygen Species inhibits the reaction [DAG1 protein modified form binds to AGRN protein] (PMID 16672922)
- acetovanillone inhibits the reaction [AGT protein results in increased abundance of Reactive Oxygen Species] (PMID 16531806, 19145780)
- AGT protein modified form results in increased abundance of Reactive Oxygen Species (PMID 24037962)
- [AGT protein modified form results in increased abundance of Reactive Oxygen Species] which results in increased activity of TRPC6 protein (PMID 24037962)
- [AGT protein results in increased abundance of Calcium] which results in increased abundance of Reactive Oxygen Species (PMID 18854758)
- AGT protein results in increased abundance of Reactive Oxygen Species (PMID 15123525, 16531806, 16940222)
- Allopurinol inhibits the reaction [AGT protein results in increased abundance of Reactive Oxygen Species] (PMID 19145780)
- Carvedilol inhibits the reaction [AGT protein results in increased abundance of Reactive Oxygen Species] (PMID 16940222)
- [Egtazic Acid co-treated with Carbonyl Cyanide p-Trifluoromethoxyphenylhydrazone] inhibits the reaction [AGT protein results in increased abundance of Reactive Oxygen Species] (PMID 18854758)
- isorhapontigenin inhibits the reaction [AGT protein results in increased abundance of Reactive Oxygen Species] (PMID 15607907)
- N,N,N',N'-tetrakis(2-pyridylmethyl)ethylenediamine inhibits the reaction [AGT protein results in increased abundance of Reactive Oxygen Species] (PMID 22427991)
- Resveratrol inhibits the reaction [AGT protein results in increased abundance of Reactive Oxygen Species] (PMID 15878161)
- Rotenone inhibits the reaction [AGT protein results in increased abundance of Reactive Oxygen Species] (PMID 18854758)
- SOD2 protein inhibits the reaction [AGT protein results in increased abundance of Reactive Oxygen Species] (PMID 18854758)
- theaflavin-3,3'-digallate inhibits the reaction [AGT protein results in increased abundance of Reactive Oxygen Species] (PMID 35406003)
- TXNIP protein promotes the reaction [AGT protein results in increased abundance of Reactive Oxygen Species] (PMID 15123525)
- Zinc promotes the reaction [AGT protein results in increased abundance of Reactive Oxygen Species] (PMID 22427991)
- Reactive Oxygen Species promotes the reaction [Hexachlorobenzene affects the localization of AIFM1 protein] (PMID 23708402)
- ALDH2 protein affects the reaction [Nitroglycerin results in increased abundance of Reactive Oxygen Species] (PMID 17493633)
- Nitric Oxide promotes the reaction [Reactive Oxygen Species results in decreased activity of ALOX5 protein] (PMID 12388339)
- APP protein modified form results in increased abundance of Reactive Oxygen Species (PMID 15030205, 15948179, 29128369)
- Ascorbic Acid inhibits the reaction [APP protein modified form results in increased abundance of Reactive Oxygen Species] (PMID 15030205)
- naringenin inhibits the reaction [APP protein modified form results in increased abundance of Reactive Oxygen Species] (PMID 15030205)
- N-(oxo-5,6-dihydrophenanthridin-2-yl)-N,N-dimethylacetamide hydrochloride inhibits the reaction [APP protein modified form results in increased abundance of Reactive Oxygen Species] (PMID 29128369)
- Olanzapine inhibits the reaction [APP protein modified form results in increased abundance of Reactive Oxygen Species] (PMID 15948179)
- Quetiapine Fumarate inhibits the reaction [APP protein modified form results in increased abundance of Reactive Oxygen Species] (PMID 15948179)
- ATP6 protein affects the abundance of Reactive Oxygen Species (PMID 18273840)
- ATP6 protein affects the reaction [NOS2 protein affects the abundance of Reactive Oxygen Species] (PMID 18273840)
- ATP6 protein affects the reaction [PDX1 protein affects the abundance of Reactive Oxygen Species] (PMID 18273840)
- ATP6 protein affects the reaction [SOD2 protein affects the abundance of Reactive Oxygen Species] (PMID 18273840)
- BMI1 protein results in decreased abundance of Reactive Oxygen Species (PMID 24902966)
- CAT protein affects the abundance of Reactive Oxygen Species (PMID 19031291)
- CAT protein results in decreased abundance of Reactive Oxygen Species (PMID 15855331)
- CAT protein results in decreased susceptibility to Reactive Oxygen Species (PMID 15855331)
- Oxygen deficiency affects the reaction [CAT protein affects the abundance of Reactive Oxygen Species] (PMID 19031291)
- [Paraquat results in increased abundance of Reactive Oxygen Species] which results in increased expression of CAT mRNA (PMID 24376630)
- [SLC30A10 protein affects the expression of CAT protein] which affects the abundance of Reactive Oxygen Species (PMID 22427991)
- [SLC30A3 protein affects the expression of CAT protein] which affects the abundance of Reactive Oxygen Species (PMID 22427991)
- [Vitamin E inhibits the reaction [Nanotubes, Carbon results in decreased activity of CAT protein]] which affects the abundance of Reactive Oxygen Species (PMID 22020378)
- CBS protein affects the reaction [Formaldehyde results in increased abundance of Reactive Oxygen Species] (PMID 23359814)
- [Paraquat results in increased abundance of Reactive Oxygen Species] which results in increased secretion of CCL2 protein (PMID 24376630)
- SB 203580 inhibits the reaction [[Paraquat results in increased abundance of Reactive Oxygen Species] which results in increased secretion of CCL2 protein] (PMID 24376630)
- [Paraquat results in increased abundance of Reactive Oxygen Species] which results in increased secretion of CXCL2 protein (PMID 24376630)
- SB 203580 inhibits the reaction [[Paraquat results in increased abundance of Reactive Oxygen Species] which results in increased secretion of CXCL2 protein] (PMID 24376630)
- CYBA protein promotes the reaction [Glucose results in increased chemical synthesis of Reactive Oxygen Species] (PMID 22245600)
- [[Glucose results in increased expression of CYBA protein] co-treated with [Glucose results in increased expression of NCF1 protein]] results in increased chemical synthesis of Reactive Oxygen Species (PMID 22245600)
- [[[Glucose results in increased expression of CYBA protein] co-treated with [Glucose results in increased expression of NCF1 protein]] results in increased chemical synthesis of Reactive Oxygen Species] which results in increased expression of FN1 protein (PMID 22245600)
- Resveratrol inhibits the reaction [[[[Glucose results in increased expression of CYBA protein] co-treated with [Glucose results in increased expression of NCF1 protein]] results in increased chemical synthesis of Reactive Oxygen Species] which results in increased expression of FN1 protein] (PMID 22245600)
- [[[Rosuvastatin Calcium results in decreased expression of CYBB] co-treated with [Rosuvastatin Calcium results in decreased expression of CYBA]] co-treated with [Rosuvastatin Calcium results in increased expression of SOD1]] results in decreased abundance of Reactive Oxygen Species (PMID 21562509)
- [ellipticine results in decreased activity of CYP1A1 protein] inhibits the reaction [Tetrachlorodibenzodioxin results in increased abundance of Reactive Oxygen Species] (PMID 17973980)
- CYP2B1 results in increased abundance of Reactive Oxygen Species (PMID 20407477)
- [tetrabromobisphenol A results in increased expression of CYP2B1 protein] which results in increased abundance of Reactive Oxygen Species (PMID 24278553)
- CYP2E1 protein affects the chemical synthesis of Reactive Oxygen Species (PMID 14693714)
- CYP2E1 protein results in decreased susceptibility to Reactive Oxygen Species (PMID 12470497)
- acetovanillone inhibits the reaction [EDN1 protein results in increased abundance of Reactive Oxygen Species] (PMID 22431579)
- Atrasentan inhibits the reaction [EDN1 protein results in increased abundance of Reactive Oxygen Species] (PMID 22431579)
- BQ 485 inhibits the reaction [EDN1 protein results in increased abundance of Reactive Oxygen Species] (PMID 16391241)
- EDN1 protein results in increased abundance of Reactive Oxygen Species (PMID 16391241, 22431579)
- EDN1 protein results in increased chemical synthesis of Reactive Oxygen Species (PMID 16271043)
- [5-(dimethylamino)-N-(3,4-dimethyl-5-isoxazolyl)-1-naphthalenesulfonamide binds to and results in decreased activity of EDNRA protein] inhibits the reaction [Desoxycorticosterone results in increased chemical synthesis of Reactive Oxygen Species] (PMID 16271043)
- EGFR protein affects the reaction [Reactive Oxygen Species affects the phosphorylation of SHC1 protein] (PMID 19168439)
- Deferoxamine inhibits the reaction [Reactive Oxygen Species results in decreased expression of EPO protein] (PMID 9927288)
- tetramethylthiourea inhibits the reaction [Reactive Oxygen Species results in decreased expression of EPO protein] (PMID 9927288)
- F2 protein results in increased chemical synthesis of Reactive Oxygen Species (PMID 14656924)
- [Glucose results in increased chemical synthesis of Reactive Oxygen Species] which results in increased expression of FN1 (PMID 22245600)
- FNDC5 protein results in decreased abundance of Reactive Oxygen Species (PMID 32165127)
- NFE2L2 protein promotes the reaction [FNDC5 protein results in decreased abundance of Reactive Oxygen Species] (PMID 32165127)
- [Buthionine Sulfoximine results in decreased activity of [GCLC protein binds to GCLM protein]] inhibits the reaction [chrysin inhibits the reaction [tert-Butylhydroperoxide results in increased chemical synthesis of Reactive Oxygen Species]] (PMID 22864849)
- [Paraquat results in increased abundance of Reactive Oxygen Species] which results in increased expression of GFAP protein (PMID 24376630)
- [Paraquat results in increased abundance of Reactive Oxygen Species] which results in decreased expression of GLUL protein (PMID 24376630)
- SB 203580 inhibits the reaction [[Paraquat results in increased abundance of Reactive Oxygen Species] which results in decreased expression of GLUL protein] (PMID 24376630)
- [Paraquat results in increased abundance of Reactive Oxygen Species] which results in decreased expression of GPX1 mRNA (PMID 24376630)
- 1,3-dimethylthiourea inhibits the reaction [Reactive Oxygen Species results in increased expression of HBEGF mRNA] (PMID 7635938)
- tetramethylthiourea inhibits the reaction [Reactive Oxygen Species results in increased expression of HBEGF mRNA] (PMID 7635938)
- Resveratrol inhibits the reaction [Reactive Oxygen Species results in increased expression of HGF mRNA] (PMID 15672869)
- [Acetylcysteine affects the abundance of Reactive Oxygen Species] inhibits the reaction [manganese chloride promotes the reaction [NFE2L2 protein binds to HMOX1 promoter]] (PMID 21384399)
- [Acetylcysteine affects the abundance of Reactive Oxygen Species] inhibits the reaction [manganese chloride results in increased expression of HMOX1 protein] (PMID 21384399)
- [ebselen affects the abundance of Reactive Oxygen Species] which results in decreased expression of HMOX1 protein (PMID 16959961)
- [ebselen affects the abundance of Reactive Oxygen Species] which results in increased activity of HMOX1 protein (PMID 16959961)
- [Paraquat results in increased abundance of Reactive Oxygen Species] which results in increased expression of HMOX1 mRNA (PMID 24376630)
- SB 203580 promotes the reaction [[Paraquat results in increased abundance of Reactive Oxygen Species] which results in increased expression of HMOX1 mRNA] (PMID 24376630)
- [zinc protoporphyrin results in decreased activity of HMOX1 protein] inhibits the reaction [chrysin inhibits the reaction [tert-Butylhydroperoxide results in increased chemical synthesis of Reactive Oxygen Species]] (PMID 22864849)
- [Lipopolysaccharides co-treated with IFNG protein co-treated with TNF protein] results in increased abundance of Reactive Oxygen Species (PMID 16366677)
- [Lipopolysaccharides co-treated with IFNG protein] results in increased chemical synthesis of Reactive Oxygen Species (PMID 15223066)
- Polyphenols inhibits the reaction [[Lipopolysaccharides co-treated with IFNG protein co-treated with TNF protein] results in increased abundance of Reactive Oxygen Species] (PMID 16366677)
- Resveratrol inhibits the reaction [[Lipopolysaccharides co-treated with IFNG protein co-treated with TNF protein] results in increased abundance of Reactive Oxygen Species] (PMID 16366677)
- [Paraquat results in increased abundance of Reactive Oxygen Species] which results in increased secretion of IL6 protein (PMID 24376630)
- SB 203580 inhibits the reaction [[Paraquat results in increased abundance of Reactive Oxygen Species] which results in increased secretion of IL6 protein] (PMID 24376630)
- LTF protein inhibits the reaction [Dexamethasone results in increased abundance of Reactive Oxygen Species] (PMID 24587916)
- Acetylcysteine inhibits the reaction [[cobaltous chloride results in increased abundance of Reactive Oxygen Species] which results in increased phosphorylation of and results in increased activity of MAPK1 protein] (PMID 21998720)
- [cobaltous chloride results in increased abundance of Reactive Oxygen Species] which results in increased phosphorylation of and results in increased activity of MAPK1 protein (PMID 21998720)
- [Hexachlorobenzene results in increased abundance of Reactive Oxygen Species] which results in increased phosphorylation of and results in increased activity of MAPK1 protein (PMID 23708402)
- sodium bisulfide inhibits the reaction [[cobaltous chloride results in increased abundance of Reactive Oxygen Species] which results in increased phosphorylation of and results in increased activity of MAPK1 protein] (PMID 21998720)
- [Paraquat results in increased abundance of Reactive Oxygen Species] which results in increased phosphorylation of MAPK11 protein (PMID 24376630)
- [Paraquat results in increased abundance of Reactive Oxygen Species] which results in increased phosphorylation of MAPK14 protein (PMID 24376630)
- Acetylcysteine inhibits the reaction [[cobaltous chloride results in increased abundance of Reactive Oxygen Species] which results in increased phosphorylation of and results in increased activity of MAPK3 protein] (PMID 21998720)
- [cobaltous chloride results in increased abundance of Reactive Oxygen Species] which results in increased phosphorylation of and results in increased activity of MAPK3 protein (PMID 21998720)
- [Hexachlorobenzene results in increased abundance of Reactive Oxygen Species] which results in increased phosphorylation of and results in increased activity of MAPK3 protein (PMID 23708402)
- sodium bisulfide inhibits the reaction [[cobaltous chloride results in increased abundance of Reactive Oxygen Species] which results in increased phosphorylation of and results in increased activity of MAPK3 protein] (PMID 21998720)
- MAPK8 protein affects the reaction [N-Formylmethionine Leucyl-Phenylalanine results in increased abundance of Reactive Oxygen Species] (PMID 17560994)
- MFN2 protein inhibits the reaction [[Oxygen deficiency co-treated with Blood Glucose deficiency] results in increased chemical synthesis of Reactive Oxygen Species] (PMID 24898700)
- 7-(2-(cyclopropylmethoxy)-6-hydroxyphenyl)-5-(3-piperidinyl)-1,4-dihydro-2H-pyrido(2,3-d)(1,3)oxazin-2-one inhibits the reaction [[lipopolysaccharide, Escherichia coli O111 B4 affects the localization of NCF1 protein] which results in increased abundance of Reactive Oxygen Species] (PMID 20190013)
- [lipopolysaccharide, Escherichia coli O111 B4 affects the localization of NCF1 protein] which results in increased abundance of Reactive Oxygen Species (PMID 20190013)
- NCF1 protein promotes the reaction [Glucose results in increased chemical synthesis of Reactive Oxygen Species] (PMID 22245600)
- [Hydrogen Peroxide results in increased chemical synthesis of Reactive Oxygen Species] which results in decreased expression of NDUFA13 protein (PMID 23891692)
- SIRT1 protein affects the reaction [[Hydrogen Peroxide results in increased chemical synthesis of Reactive Oxygen Species] which results in decreased expression of NDUFA13 protein] (PMID 23891692)
- [Acetylcysteine affects the abundance of Reactive Oxygen Species] inhibits the reaction [manganese chloride results in increased activity of NFE2L2 protein] (PMID 21384399)
- [Acetylcysteine affects the abundance of Reactive Oxygen Species] inhibits the reaction [manganese chloride results in increased expression of NFE2L2 protein] (PMID 21384399)
- NFE2L2 protein inhibits the reaction [triptolide results in increased abundance of Reactive Oxygen Species] (PMID 22820427)
- Reactive Oxygen Species affects the reaction [manganese chloride promotes the reaction [Lipopolysaccharides results in increased phosphorylation of NFKBIA protein]] (PMID 15010209)
- [2-Acetylaminofluorene results in increased abundance of Reactive Oxygen Species] which results in increased degradation of NFKBIB protein (PMID 11020383)
- NGF protein affects the abundance of Reactive Oxygen Species (PMID 9349553)
- NOS1 protein affects the reaction [1,2,4-trimethylcyclohexane results in increased abundance of Reactive Oxygen Species] (PMID 11377403)
- [Manganese results in increased abundance of Reactive Oxygen Species] promotes the reaction [Lipopolysaccharides results in increased expression of NOS2 protein] (PMID 15010209)
- NOS2 protein affects the abundance of Reactive Oxygen Species (PMID 18273840)
- [TNF protein results in increased abundance of Reactive Oxygen Species] which results in increased activity of NOS2 protein (PMID 7532384)
- [TNF protein results in increased abundance of Reactive Oxygen Species] which results in increased expression of NOS2 mRNA (PMID 7532384)
- dihydrolipoic acid affects the reaction [PDGFB protein results in increased abundance of Reactive Oxygen Species] (PMID 21251946)
- PDGFB protein results in increased abundance of Reactive Oxygen Species (PMID 21251946)
- PDX1 protein affects the abundance of Reactive Oxygen Species (PMID 18273840)
- PLD1 protein affects the reaction [N-Formylmethionine Leucyl-Phenylalanine results in increased abundance of Reactive Oxygen Species] (PMID 17560994)
- PPARA mRNA inhibits the reaction [perfluorododecanoic acid results in increased abundance of Reactive Oxygen Species] (PMID 26168851)
- PPARA mRNA results in decreased abundance of Reactive Oxygen Species (PMID 26168851)
- PPARA protein inhibits the reaction [Doxorubicin results in increased abundance of Reactive Oxygen Species] (PMID 17671096)
- [Paraquat results in increased abundance of Reactive Oxygen Species] which results in increased expression of PPARGC1A protein (PMID 24376630)
- Reactive Oxygen Species affects the reaction [manganese chloride results in increased activity of PRKCA protein] (PMID 17084486)
- PRKCD protein affects the reaction [Reactive Oxygen Species affects the phosphorylation of SHC1 protein] (PMID 19168439)
- Reactive Oxygen Species promotes the reaction [Glucose results in decreased expression of PRKG1 protein] (PMID 17320767)
- Reactive Oxygen Species affects the reaction [manganese chloride results in increased expression of PTGS2 protein] (PMID 17084486)
- Mycophenolic Acid inhibits the reaction [RAC1 protein results in increased abundance of Reactive Oxygen Species] (PMID 17950325)
- RAC1 protein results in increased abundance of Reactive Oxygen Species (PMID 17950325)
- S100B protein results in increased abundance of Reactive Oxygen Species (PMID 16376947)
- SCD1 protein inhibits the reaction [Palmitic Acid results in increased abundance of Reactive Oxygen Species] (PMID 22413010)
- SCD1 protein inhibits the reaction [stearic acid results in increased abundance of Reactive Oxygen Species] (PMID 22413010)
- Edaravone inhibits the reaction [SDC2 protein promotes the reaction [Oxygen deficiency results in increased abundance of Reactive Oxygen Species]] (PMID 18803305)
- SDC2 protein promotes the reaction [Oxygen deficiency results in increased abundance of Reactive Oxygen Species] (PMID 18803305)
- SDC2 protein results in increased abundance of Reactive Oxygen Species (PMID 18803305)
- SLC30A10 protein results in decreased abundance of Reactive Oxygen Species (PMID 22427991)
- SLC30A3 protein results in decreased abundance of Reactive Oxygen Species (PMID 22427991)
- [manganese tetrakis-(N-methyl-2 pyridyl) porphyrin affects the abundance of [Reactive Oxygen Species co-treated with Reactive Nitrogen Species]] which affects the expression of SLC9A1 (PMID 20003708)
- [manganese tetrakis-(N-methyl-2 pyridyl) porphyrin affects the abundance of [Reactive Oxygen Species co-treated with Reactive Nitrogen Species]] which affects the expression of SLC9A3 (PMID 20003708)
- [Paraquat results in increased abundance of Reactive Oxygen Species] which results in increased expression of SOD2 mRNA (PMID 24376630)
- SB 203580 inhibits the reaction [[Paraquat results in increased abundance of Reactive Oxygen Species] which results in increased expression of SOD2 mRNA] (PMID 24376630)
- SOD2 protein affects the abundance of Reactive Oxygen Species (PMID 18273840)
- alpha-Tocopherol inhibits the reaction [TGFB1 protein results in increased abundance of Reactive Oxygen Species] (PMID 14732287)
- dihydrolipoic acid affects the reaction [TGFB1 protein results in increased abundance of Reactive Oxygen Species] (PMID 21251946)
- diphenyleneiodonium inhibits the reaction [TGFB1 protein results in increased abundance of Reactive Oxygen Species] (PMID 14732287)
- Rotenone inhibits the reaction [TGFB1 protein results in increased abundance of Reactive Oxygen Species] (PMID 14732287)
- TGFB1 protein results in increased abundance of Reactive Oxygen Species (PMID 14732287, 21251946)
- acetovanillone inhibits the reaction [TNF protein results in increased abundance of Reactive Oxygen Species] (PMID 23774252)
- Acetylcysteine inhibits the reaction [TNF protein results in increased abundance of Reactive Oxygen Species] (PMID 23774252)
- TNF protein promotes the reaction [[Oxygen deficiency co-treated with Blood Glucose deficiency] results in increased chemical synthesis of Reactive Oxygen Species] (PMID 24898700)
- TNF protein results in increased abundance of Reactive Oxygen Species (PMID 23774252)
- UCP1 protein inhibits the reaction [TNF protein results in increased chemical synthesis of Reactive Oxygen Species] (PMID 16644673)
- UCP1 protein inhibits the reaction [Glucose results in increased chemical synthesis of Reactive Oxygen Species] (PMID 14514642)
- Desoxycorticosterone promotes the reaction [XDH protein results in increased chemical synthesis of Reactive Oxygen Species] (PMID 16271043)
- Isoflurophate promotes the reaction [XDH protein alternative form results in increased abundance of Reactive Oxygen Species] (PMID 9789800)
- XDH protein alternative form results in increased abundance of Reactive Oxygen Species (PMID 9789800)

Effects on cell and tissue processes:
- [Lead results in increased abundance of Reactive Oxygen Species] which results in increased apoptotic process, in Hippocampus, Neurons (PMID 15336320)
- [Paraquat results in increased abundance of Reactive Oxygen Species] which results in increased astrocyte activation, in Astrocytes, Cells, Cultured (PMID 24376630)
- SB 203580 inhibits the reaction [[Paraquat results in increased abundance of Reactive Oxygen Species] which results in increased astrocyte activation], in Astrocytes, Cells, Cultured (PMID 24376630)
- [diethyl maleate results in increased abundance of Reactive Oxygen Species] which results in increased cell death, in Hepatocytes, Cells, Cultured (PMID 10967318)
- [Ethyl Methanesulfonate results in increased abundance of Reactive Oxygen Species] which results in increased cell death, in Hepatocytes, Cells, Cultured (PMID 10967318)
- CAT protein inhibits the reaction [[Reactive Oxygen Species co-treated with Platelet Activating Factor] results in increased cell differentiation], in Monocytes, Cell Line, Tumor, Macrophages (PMID 8305501)
- Mannitol inhibits the reaction [[Reactive Oxygen Species co-treated with Platelet Activating Factor] results in increased cell differentiation], in Monocytes, Cell Line, Tumor, Macrophages (PMID 8305501)
- [Platelet Activating Factor co-treated with Reactive Oxygen Species] results in increased cell differentiation, in Monocytes, Cell Line, Tumor, Macrophages (PMID 8305501)
- Reactive Oxygen Species results in decreased cell redox homeostasis, in Cerebral Cortex (PMID 29085557)
- [Drugs, Chinese Herbal results in increased cellular oxidant detoxification] which results in decreased abundance of Reactive Oxygen Species, in Leydig Cells, Cell Line (PMID 34089567)
- [[Resveratrol results in decreased cellular response to ionizing radiation] which results in decreased detection of oxidative stress] which results in decreased abundance of Reactive Oxygen Species, in Kidney (PMID 36458495)
- [[Resveratrol results in decreased cellular response to ionizing radiation] which results in decreased detection of oxidative stress] which results in decreased abundance of Reactive Oxygen Species, in Liver (PMID 36458495)
- [[Resveratrol results in decreased cellular response to ionizing radiation] which results in decreased detection of oxidative stress] which results in decreased abundance of Reactive Oxygen Species, in Serum (PMID 36458495)
- [Galactosamine results in increased abundance of Reactive Oxygen Species] which results in increased cellular response to oxidative stress, in Kidney (PMID 22118634)
- mangiferin inhibits the reaction [[Galactosamine results in increased abundance of Reactive Oxygen Species] which results in increased cellular response to oxidative stress], in Kidney (PMID 22118634)
- [sanggenone C results in decreased cellular response to oxidative stress] which results in decreased abundance of Reactive Oxygen Species, in Brain (PMID 32240450)
- [3,5-dimethylaminophenol results in increased abundance of Reactive Oxygen Species] which results in decreased cerebral cortex development, in Fetus, Cerebral Cortex, Neurons (PMID 30590852)
- [3,5-dimethylaniline results in increased abundance of Reactive Oxygen Species] which results in decreased cerebral cortex development, in Fetus, Cerebral Cortex, Neurons (PMID 30590852)
- 1,2-Dihydroxybenzene-3,5-Disulfonic Acid Disodium Salt inhibits the reaction [[9,10-Dimethyl-1,2-benzanthracene results in increased detection of oxidative stress] which results in increased abundance of Reactive Oxygen Species], in Mammary Glands, Animal (PMID 39214269)
- 1,2-Dihydroxybenzene-3,5-Disulfonic Acid Disodium Salt promotes the reaction [Doxorubicin inhibits the reaction [[9,10-Dimethyl-1,2-benzanthracene results in increased detection of oxidative stress] which results in increased abundance of Reactive Oxygen Species]], in Mammary Glands, Animal (PMID 39214269)
- 2-(4-morpholinyl)-8-phenyl-4H-1-benzopyran-4-one inhibits the reaction [morroniside inhibits the reaction [[Hydrogen Peroxide results in increased detection of oxidative stress] which results in increased abundance of Reactive Oxygen Species]], in Granulosa Cells, Cells, Cultured (PMID 32954801)
- 2-tert-butylhydroquinone inhibits the reaction [[Matrines results in increased detection of oxidative stress] which results in increased abundance of Reactive Oxygen Species], in Kidney Tubules, Proximal, Epithelial Cells, Cell Line, Intracellular Space (PMID 37075934)
- [9,10-Dimethyl-1,2-benzanthracene co-treated with 1,2-Dihydroxybenzene-3,5-Disulfonic Acid Disodium Salt] inhibits the reaction [[Doxorubicin results in increased detection of oxidative stress] which results in increased abundance of Reactive Oxygen Species], in Heart (PMID 39214269)
- [[9,10-Dimethyl-1,2-benzanthracene co-treated with 1,2-Dihydroxybenzene-3,5-Disulfonic Acid Disodium Salt] results in increased detection of oxidative stress] which results in increased abundance of Reactive Oxygen Species, in Heart (PMID 39214269)
- [9,10-Dimethyl-1,2-benzanthracene results in increased detection of oxidative stress] which results in increased abundance of Reactive Oxygen Species, in Mammary Glands, Animal (PMID 39214269)
- Acetylcysteine inhibits the reaction [[bisphenol A results in increased detection of oxidative stress] which results in increased abundance of Reactive Oxygen Species], in Insulin-Secreting Cells, Cell Line, Tumor (PMID 35461094)
- Acrylamide promotes the reaction [[elaidic acid results in increased detection of oxidative stress] which results in increased abundance of Reactive Oxygen Species], in Hepatic Stellate Cells, Cell Line, Transformed (PMID 38740238)
